Organism: Pseudomonas aeruginosa PAO1
Location: Cytoplasmic Membrane
General function: nitrogen compound metabolic process, transport, transmembrane transport

Gene Ontology
Component: membrane; integral component of membrane
Process: nitrogen compound metabolic process; transport; transmembrane transport

Protein: nitrite extrusion protein 1 (narK1, PA3877)